Relations of Homo sapiens PLEKHG2 in PhosphoSitePlus, through Pathway Commons

PLEKHG2 has its phosphorylation controlled by ABL1 [PMID 24378532, 25159151]; SRC [PMID 24378532, 25159151].